Binding, Transthyretin in serum leads to Displacement, Serum thyroxine (T4) from carrier protein
Key event relationship 2248, AOP-Wiki
Upstream event: Binding, Transthyretin in serum
Downstream event: Displacement, Serum thyroxine (T4) from carrier protein

Taxa (evidence): African clawed frog

Part of:
- Competitive binding to thyroid hormone carrier protein transthyretin (TTR) leading to altered amphibian metamorphosis (AOP 366)